Text mining of the figure suggests these Homo sapiens genes: GC

Caption: Model for the antagonistic action of hormone-activated nuclear receptors on AP-1 activity through the inhibition of the JNK signal transduction pathway. Activation of gene transcription by either nuclear hormone receptors or AP-1 relays on an activation step: hormone (▴) binding for nuclear receptors and c-Jun phosphorylation on Ser-63/73 (▪) for AP-1. According to our data, upon hormone activation nuclear receptors block the induction of the JNK signaling pathway and, in consequence, c-Jun amino-terminal phosphorylation. By this mechanism, steroid/thyroid hormones and RARs may antagonize AP-1 activity and inhibit expression of AP-1 target genes.
Paper: Nuclear hormone receptor antagonism with AP-1 by inhibition of the JNK pathway. Carme Caelles, et al. Genes Dev. 1997 Dec 15;11(24):3351-3364. PMC316827, F9
Pathway figure: The antagonistic action of hormone-activated nuclear receptors on AP-1 activity through the inhibition of the JNK signal transduction pathway
